Ribosomal RNA large subunit methyltransferase M (gene RLMM, UniProt Q5PEK5, HMDBP12082); also called 23S rRNA (cytidine2498-2'-O)-methyltransferase, 23S rRNA 2'-O-ribose methyltransferase RlmM

Organism: Salmonella enterica subsp. enterica serovar Paratyphi A str. ATCC 9150
EC: 2.1.1.186
Specific function: Catalyzes the 2'-O-methylation at nucleotide C2498 in 23S rRNA.
Domains: FtsJ (PF01728), RlmM_FDX (PF18125)

Associated metabolites:
2'-O-Methylcytidine

Gene Ontology:
Biological process: methylation; rRNA processing
Cellular component: cytoplasm
Molecular function: S-adenosylmethionine-dependent methyltransferase activity

References:
PMID 15531882